How sphingolipids affect T cells in the resolution of inflammation
How sphingolipids affect T cells in the resolution of inflammation. Jennifer Christina Hartel, et al. Front Pharmacol. 2022;13:1002915. PMC9513432, F3

Compartmentalization of sphingolipid synthesis. De novo sphingolipid synthesis (anabolic pathway) is located at the smooth ER and ER-associated membranes - perinuclear membrane and mitochondria associated membranes (MAMs). Sphingolipid synthesis starts via the condensation of L-serine and palmitoyl co-enzyme A (CoA) to form 3-ketosphinganine by serine palmitoyltransferase. Subsequently, 3-ketosphinganine reductase reduces 3-ketosphinganine to sphinganine, which is acylated in order to from dihydroceramide by ceramide synthase. Dihydroceramide is afterwards oxidized by a desaturase, which results in ceramide formation. Ceramide is transported from the ER to the Golgi apparatus and is converted into sphingomyelin by sphingomyelin synthase or glycosphingolipids by ceramide glucosyltransferase. Sphingomyelin and complex glycosphingolipids synthesized in the Golgi apparatus are transported to the plasma membrane. Within the plasma membrane and other cell compartments, sphingomyelin are hydrolyzed by acid/neutral sphingomyelinases (SMases) to yield ceramide. Ceramide can be hydrolyzed by ceramideases (Cdases) to form sphingosine, which can be phosphorylated by sphingosine kinase (SphK) to generate sphingosine-1-phosphate (S1P). S1P can then be cleaved by S1P lyase to fatty aldehyde and phosphoethanolamine. Alternatively, S1P can be dephosphorylated back to sphingosine by phosphatases.

Text mining of the figure suggests these Homo sapiens genes: ACY1, CERS2, C2, CERS6
Text mining of the figure suggests these Mus musculus genes: Acy1, Cers2, C2, Cers6
